A KEGG ortholog group

[Reactions catalysed]
* dTDP-3,4-dioxo-2,6-dideoxy-D-glucose <=> dTDP-3-oxo-2,6-dideoxy-D-glucose (R08927)

[Pathways]
* Polyketide sugar unit biosynthesis (map00523)
* Metabolic pathways (map01100)
* Biosynthesis of secondary metabolites (map01110)
* Biosynthesis of nucleotide sugars (map01250)

[Modules]
* dTDP-D-angolosamine biosynthesis (M00803)

Name of this ortholog: dTDP-4-keto-6-deoxyhexose reductase
KEGG ortholog K19859
Symbol: ang14

[References]
* Schell U et al. Engineered biosynthesis of hybrid macrolide polyketides containing D-angolosamine and D-mycaminose moieties. Org Biomol Chem 6:3315-27 (2008) doi:10.1039/b807914e
